Caption: Hypoxia‐adenosine pathway in the tumour microenvironment. Tissue hypoxia increases adenosine production through CD39 and CD73, and decreases adenosine removal by inhibition of adenosine kinase. Extracellular adenosine via A2A and A2B receptors exerts an immunosuppressive effect on T cells, APCs and NK cells
Paper: Mechanism‐based treatment of cancer with immune checkpoint inhibitor therapies. Yara Abdou, et al. Br J Clin Pharmacol. 2020 Sep;86(9):1690-1702. PMC8176998, F2
Pathway figure: Mechanism‐based treatment of cancer with immune checkpoint inhibitor therapies
